ETV4 (Homo sapiens): relations recorded in PhosphoSitePlus

ETV4 has its phosphorylation controlled by PTK6 [PMID 19658100, 19702290, 36670069].